Organism: Homo sapiens
Assembly: Heterotetramer

Components:
- BUB3 (Mitotic checkpoint protein BUB3, UniProt O43684), 1 copy
- BUB1B (Mitotic checkpoint serine/threonine-protein kinase BUB1 beta, UniProt O60566), 1 copy
- CDC20 (Cell division cycle protein 20 homolog, UniProt Q12834), 1 copy
- MAD2L1 (Mitotic spindle assembly checkpoint protein MAD2A, UniProt Q13257), 1 copy

Reactome: R-HSA-377882
PDB structures: 4GGD
Evidence: physical interaction evidence used in manual assertion (ECO:0000353); intact:EBI-16126998
References: PMID 36289199, PMID 27509861

Complex: Mitotic Checkpoint Complex
Complex Portal accession: CPX-3946
Also called: MCC

Acts as a crucial surveillance mechanism to ensure faithful chromosome segregation. MCC prevents the onset of anaphase until all chromosomes are properly attached with the spindle microtubules. The checkpoint can be considered as a signal transduction pathway. The activation of the checkpoint is initiated when unoccupied kinetochores or kinetochores lacking tension are detected in the cell. The MCC prevents premature chromosome segregation by inhibiting the APC/C-CDC20 holoenzyme, an E3 ubiquitin ligase responsible for targeting securin (O95997/Q9NZH5) and cyclin B for degradation.

Gene Ontology: enzyme inhibitor activity (GO:0004857); mitotic spindle assembly checkpoint (GO:0007094); mitotic checkpoint complex (GO:0033597)